Organism: Saccharomyces cerevisiae S288C
EC: 2.4.1.-
Location: Endoplasmic reticulum membrane; Multi-pass membrane protein
General function: Involved in transferase activity, transferring glycosyl groups
Specific function: Mannosyltransferase involved in glycosylphosphatidylinositol-anchor biosynthesis. Transfers the third mannose to Man2-GlcN-acyl-PI during GPI precursor assembly

Reactions:
6-O-{alpha-D-mannosyl-(1->6)-2-O-[(2-aminoethyl)phosphoryl]-alpha-D-mannosyl-(1->4)-alpha-D-glucosaminyl}-O-acyl-1-phosphatidyl-1D-myo-inositol + dolichyl D-mannosyl phosphate <=> 6-O-{alpha-D-mannosyl-(1->2)-alpha-D-mannosyl-(1->6)-2-O-[(2-aminoethyl)phosphoryl]-alpha-D-mannosyl-(1->4)-alpha-D-glucosaminyl}-O-acyl-1-phosphatidyl-1D-myo-inositol [endoplasmic reticulum membrane, endoplasmic reticulum] (PMID 9169869, 9639537, 9046099, 11159918, 1475194, 9576863, 11102867, 16847258)

Metabolites:
dolichyl D-mannosyl phosphate

Gene Ontology:
Component: intrinsic to organelle membrane; intrinsic to endoplasmic reticulum membrane; cell part; membrane part; intrinsic to membrane
Function: catalytic activity; transferase activity; transferase activity, transferring glycosyl groups
Process: metabolic process; macromolecule metabolic process; macromolecule modification; protein modification process; protein amino acid lipidation; GPI anchor biosynthetic process

References:
PMID 9046099, PMID 9169869, PMID 1475194, PMID 9576863, PMID 9639537, PMID 11159918, PMID 16847258

Protein: GPI mannosyltransferase 3 (GPI10, YGL142C, UniProt P30777); also called GPI mannosyltransferase III, GPI-MT-III, Glycosylphosphatidylinositol-anchor biosynthesis protein 10